Pentose phosphate pathway in Picrophilus torridus (strain ATCC 700027 / DSM 9790 / JCM 10055 / NBRC 100828 / KAW 2/3)

Class: Carbohydrate degradation

Sub-pathway: D-ribose 5-phosphate from D-ribulose 5-phosphate (non-oxidative stage)
Step 1 of 1: Ribose-5-phosphate isomerase A, gene rpiA (PTO0565), UniProt Q6L1K2, EC 5.3.1.6
  aldehydo-D-ribose 5-phosphate = D-ribulose 5-phosphate [RHEA:14657]
  Function: Catalyzes the reversible conversion of ribose-5-phosphate to ribulose 5-phosphate.
  Evidence for the pathway: by sequence model

Sub-pathway: D-glyceraldehyde 3-phosphate and beta-D-fructose 6-phosphate from D-ribose 5-phosphate and D-xylulose 5-phosphate (non-oxidative stage)
Step 2 of 3: Transaldolase, gene tal (PTO0689), UniProt Q6L178, EC 2.2.1.2
  D-sedoheptulose 7-phosphate + D-glyceraldehyde 3-phosphate = D-erythrose 4-phosphate + beta-D-fructose 6-phosphate [RHEA:17053]
  Location: Cytoplasm
  Function: Transaldolase involved in the non-oxidative phase in the pentose phosphate pathway. Catalyzes the reversible conversion of sedoheptulose-7-phosphate and D-glyceraldehyde 3-phosphate into erythrose-4-phosphate and beta-D-fructose 6-phosphate. Transaldolase is important for the balance of metabolites in the pentose-phosphate pathway.
  Evidence for the pathway: by sequence model
